Serine glycine biosynthesis
Source: PANTHER, through Pathway Commons. Organism: Homo sapiens.
The pairs below are inferred automatically from reactions and complexes. Any citations are for those, not for the pair itself.

Relations between its molecules:
PHGDH catalyses a step that precedes the step catalysed by PSAT1 [PMID 10713460, 11751922, 12633500, 19235232].
PSAT1 catalyses a step that precedes the step catalysed by PSPH [PMID 9188776, 9573387, 12213811, 12633500].
3-phosphoglyceric acid is consumed under control of PHGDH.
glutamate(2-) is consumed under control of PSAT1.
Each of serine, tetrahydrofolate is used to produce glycine.
glutamate(2-) is used to produce 2-oxoglutarate(2-).
PSAT1 controls production of 2-oxoglutarate(2-) [PMID 12633500].
PSPH controls production of serine.
serine reacts with tetrahydrofolate.

Genes (3): PHGDH, PSAT1, PSPH
Small molecules (6): 2-oxoglutarate(2-); 3-phosphoglyceric acid; glutamate(2-); glycine; serine; tetrahydrofolate